Reaction class: C1c-C1c:*-*:C1b+C1y+O1a-C1b+C1y+O1a
KEGG reaction class RC01291 (atom-type changes at the reaction centre, the different atoms and the matched atoms)

Substrate-product pairs
* ADP-D-glycero-beta-D-manno-heptose / ADP-L-glycero-beta-D-manno-heptose

Reactions
* ADP-D-glycero-beta-D-manno-heptose <=> ADP-L-glycero-beta-D-manno-heptose (R05176)

Pathways
* Lipopolysaccharide biosynthesis (rn00540)
* Metabolic pathways (rn01100)
* Biosynthesis of nucleotide sugars (rn01250)

Orthologs
* ADP-L-glycero-D-manno-heptose 6-epimerase [EC:5.1.3.20] (K03274)
